# The T7 Holin (T7 Holin) Family (TC 1.E.6)

Transporter Classification Database family. Class 1: Channels/Pores; subclass 1.E: Holins. Superfamily: Holin Holin II Superfamily.

See 1.E for a generalized description of Holins.